enviPath rule Alkyl or aryl sulfate > Alkyl or aryl 1-ol: [#6:7]-[#8:1][S:2]([#8:6])(=[O:4])=[O:5]>>[#6:7]-[#8:1]([H]).[#8:6][S:2]([#8-])(=[O:4])=[O:5]

[#6:7]-[#8:1][S:2]([#8:6])(=[O:4])=[O:5]
[#6:7]-[#8:1]([H]).[#8:6][S:2]([#8-])(=[O:4])=[O:5]